Ortholog: inactive ubiquitin carboxyl-terminal hydrolase 53
KEGG ortholog K27919
Symbol: USP53

Diseases:
Progressive familial intrahepatic cholestasis (H00624)

Functional classification:
KEGG Orthology (KO) > Brite Hierarchies > Protein families: signaling and cellular processes > Cilium and associated proteins
Cilium and associated proteins > Other cilia and associated proteins > Stereociliary proteins

Genes in model organisms:
Homo sapiens (human): USP53
Mus musculus (house mouse): Usp53
Rattus norvegicus (rat): Usp53
Danio rerio (zebrafish): usp53b, usp53a

References:
Quesada V et al. Cloning and enzymatic analysis of 22 novel human ubiquitin-specific proteases. Biochem Biophys Res Commun 314:54-62 (2004) PMID:14715245
Kazmierczak M et al. Progressive Hearing Loss in Mice Carrying a Mutation in Usp53. J Neurosci 35:15582-98 (2015) PMID:26609154
